Recon3D flux-consistent model: Transport, extracellular (part 8 of 20)
Organism: Homo sapiens
2652 reactions and 291 genes.

- Sodium [extracellular space] + L-Isoleucine [cytosol] + L-Leucine [extracellular space] → Sodium [cytosol] + L-Isoleucine [extracellular space] + L-Leucine [cytosol]. Y+Lat2 Utilized Transport, encoded by SLC7A6. PMID 14770309, 14770310.
- Sodium [extracellular space] + L-Isoleucine [extracellular space] + L-Proline [cytosol] → Sodium [cytosol] + L-Isoleucine [cytosol] + L-Proline [extracellular space]. Y+Lat2 Utilized Transport, encoded by SLC7A6. PMID 14770309, 14770310.
- Sodium [extracellular space] + L-Isoleucine [cytosol] + L-Proline [extracellular space] → Sodium [cytosol] + L-Isoleucine [extracellular space] + L-Proline [cytosol]. Y+Lat2 Utilized Transport, encoded by SLC7A6. PMID 14770309, 14770310.
- Sodium [extracellular space] + L-Isoleucine [extracellular space] + L-Valine [cytosol] → Sodium [cytosol] + L-Isoleucine [cytosol] + L-Valine [extracellular space]. Y+Lat2 Utilized Transport, encoded by SLC7A6. PMID 14770309, 14770310.
- Sodium [extracellular space] + L-Isoleucine [cytosol] + L-Valine [extracellular space] → Sodium [cytosol] + L-Isoleucine [extracellular space] + L-Valine [cytosol]. Y+Lat2 Utilized Transport, encoded by SLC7A6. PMID 14770309, 14770310.
- Sodium [extracellular space] + L-Threonine [cytosol] + L-Isoleucine [extracellular space] → Sodium [cytosol] + L-Threonine [extracellular space] + L-Isoleucine [cytosol]. Y+Lat2 Utilized Transport, encoded by SLC7A6. PMID 14770309, 14770310.
- Sodium [extracellular space] + L-Threonine [extracellular space] + L-Isoleucine [cytosol] → Sodium [cytosol] + L-Threonine [cytosol] + L-Isoleucine [extracellular space]. Y+Lat2 Utilized Transport, encoded by SLC7A6. PMID 14770309, 14770310.
- Sodium [extracellular space] + L-Lysine [cytosol] + L-Isoleucine [extracellular space] → Sodium [cytosol] + L-Lysine [extracellular space] + L-Isoleucine [cytosol]. Y+Lat2 Utilized Transport, encoded by SLC7A6. PMID 14770309, 14770310.
- L-Lysine [extracellular space] + L-Isoleucine [cytosol] → L-Lysine [cytosol] + L-Isoleucine [extracellular space]. Amino Acid-Polyamine-Organocation (Apc) Tcdb:2.A.3.8.15, encoded by SLC7A9. PMID 14770309, 14770310.
- Sodium [extracellular space] + Ornithine [cytosol] + L-Isoleucine [extracellular space] → Sodium [cytosol] + L-Isoleucine [cytosol] + Ornithine [extracellular space]. Y+Lat2 Utilized Transport, encoded by SLC7A6. PMID 14770309, 14770310.
- L-Isoleucine [cytosol] + Ornithine [extracellular space] → Ornithine [cytosol] + L-Isoleucine [extracellular space]. Amino Acid-Polyamine-Organocation (Apc) Tcdb:2.A.3.8.15, encoded by SLC7A9. PMID 14770309, 14770310.
- 2 Sodium [extracellular space] + Chloride [extracellular space] + L-Isoleucine [extracellular space] → 2 Sodium [cytosol] + Chloride [cytosol] + L-Isoleucine [cytosol]. Transport of L-Isoleucine by Atb0 Transporter, encoded by SLC6A14. PMID 18195088. ATB0 is both sodium and chloride coupled, with reaction stoichiometry 2Na+:1cl:1amino acid. The transporter is localted in the intestine, has a broad substrate specificity (both neutral and cationic amino acids), but is not involved in the transport of aspartate, glutamate and proline (PMID:18195088).
- Sodium [extracellular space] + Chloride [extracellular space] + L-Isoleucine [extracellular space] → Sodium [cytosol] + Chloride [cytosol] + L-Isoleucine [cytosol]. Iso-Leucine Transport by B0At3, encoded by SLC6A18 and CLTRN.
- Ornithine [cytosol] + L-Lysine [extracellular space] ⇌ L-Lysine [cytosol] + Ornithine [extracellular space]. Y+Lat2 Utilized Transport, encoded by SLC7A6. PMID 14770309, 14770310.
- Sodium [extracellular space] + L-Serine [extracellular space] + L-Lysine [cytosol] → Sodium [cytosol] + L-Serine [cytosol] + L-Lysine [extracellular space]. Serine/Lysine Na-Dependent Exchange (Ser In), encoded by SLC7A7 and SLC3A1. PMID 14770310. SAB  see PMID 14770310
- Sodium [extracellular space] + L-Lysine [extracellular space] → Sodium [cytosol] + L-Lysine [cytosol]. Transport of L-Lysine  via Sodium Symport, encoded by SLC6A14 or SLC22A5. PMID 11133652, 12719981.
- Sodium [extracellular space] + L-Lysine [cytosol] + L-Methionine [extracellular space] → Sodium [cytosol] + L-Lysine [extracellular space] + L-Methionine [cytosol]. Y+Lat2 Utilized Transport, encoded by SLC7A6. PMID 14770309, 14770310.
- L-Lysine [extracellular space] → L-Lysine [cytosol]. Transport of L-Lysine via Diffusion, encoded by SLC7A1 or SLC7A2 or SLC38A4 or SLC7A3. PMID 11342143, 11414754, 11591158, 11891586, 12049641, 1348489, 14770310, 7534987, 8954799.
- Sodium [extracellular space] + L-Lysine [cytosol] + L-Tryptophan [extracellular space] → Sodium [cytosol] + L-Lysine [extracellular space] + L-Tryptophan [cytosol]. Y+Lat2 Utilized Transport, encoded by SLC7A6. PMID 14770309, 14770310.
- L-Serine [cytosol] + L-Lysine [extracellular space] → L-Serine [extracellular space] + L-Lysine [cytosol]. Amino Acid-Polyamine-Organocation (Apc) Tcdb:2.A.3.8.15, encoded by SLC7A9. PMID 14770309, 14770310.
- Sodium [extracellular space] + L-Lysine [cytosol] + L-Phenylalanine [extracellular space] → Sodium [cytosol] + L-Lysine [extracellular space] + L-Phenylalanine [cytosol]. Y+Lat2 Utilized Transport, encoded by SLC7A6. PMID 14770309, 14770310.
- L-Lysine [extracellular space] + L-Methionine [cytosol] → L-Lysine [cytosol] + L-Methionine [extracellular space]. Amino Acid-Polyamine-Organocation (Apc) Tcdb:2.A.3.8.15, encoded by SLC7A9. PMID 14770309, 14770310.
- Sodium [extracellular space] + L-Lysine [cytosol] + L-Tyrosine [extracellular space] → Sodium [cytosol] + L-Lysine [extracellular space] + L-Tyrosine [cytosol]. Y+Lat2 Utilized Transport, encoded by SLC7A6. PMID 14770309, 14770310.
- L-Lysine [extracellular space] + L-Tryptophan [cytosol] → L-Lysine [cytosol] + L-Tryptophan [extracellular space]. Amino Acid-Polyamine-Organocation (Apc) Tcdb:2.A.3.8.15, encoded by SLC7A9. PMID 14770309, 14770310.
- Sodium [extracellular space] + L-Lysine [cytosol] + L-Leucine [extracellular space] → Sodium [cytosol] + L-Lysine [extracellular space] + L-Leucine [cytosol]. Y+Lat2 Utilized Transport, encoded by SLC7A6. PMID 14770309, 14770310.
- Sodium [extracellular space] + L-Serine [extracellular space] + L-Leucine [cytosol] → Sodium [cytosol] + L-Serine [cytosol] + L-Leucine [extracellular space]. Y+Lat2 Utilized Transport, encoded by SLC7A6. PMID 14770309, 14770310.
- Sodium [extracellular space] + L-Serine [cytosol] + L-Leucine [extracellular space] → Sodium [cytosol] + L-Serine [extracellular space] + L-Leucine [cytosol]. Y+Lat2 Utilized Transport, encoded by SLC7A6. PMID 14770309, 14770310.
- Sodium [extracellular space] + L-Leucine [cytosol] + L-Methionine [extracellular space] → Sodium [cytosol] + L-Methionine [cytosol] + L-Leucine [extracellular space]. Y+Lat2 Utilized Transport, encoded by SLC7A6. PMID 14770309, 14770310.
- Sodium [extracellular space] + L-Methionine [cytosol] + L-Leucine [extracellular space] → Sodium [cytosol] + L-Leucine [cytosol] + L-Methionine [extracellular space]. Y+Lat2 Utilized Transport, encoded by SLC7A6. PMID 14770309, 14770310.
- Sodium [extracellular space] + L-Leucine [cytosol] + L-Tryptophan [extracellular space] → Sodium [cytosol] + L-Leucine [extracellular space] + L-Tryptophan [cytosol]. Y+Lat2 Utilized Transport, encoded by SLC7A6. PMID 14770309, 14770310.
- Sodium [extracellular space] + L-Leucine [extracellular space] + L-Tryptophan [cytosol] → Sodium [cytosol] + L-Leucine [cytosol] + L-Tryptophan [extracellular space]. Y+Lat2 Utilized Transport, encoded by SLC7A6. PMID 14770309, 14770310.
- Sodium [extracellular space] + L-Leucine [cytosol] + L-Phenylalanine [extracellular space] → Sodium [cytosol] + L-Leucine [extracellular space] + L-Phenylalanine [cytosol]. Y+Lat2 Utilized Transport, encoded by SLC7A6. PMID 14770309, 14770310.
- Sodium [extracellular space] + L-Leucine [extracellular space] + L-Phenylalanine [cytosol] → Sodium [cytosol] + L-Leucine [cytosol] + L-Phenylalanine [extracellular space]. Y+Lat2 Utilized Transport, encoded by SLC7A6. PMID 14770309, 14770310.
- Sodium [extracellular space] + L-Leucine [cytosol] + L-Tyrosine [extracellular space] → Sodium [cytosol] + L-Tyrosine [cytosol] + L-Leucine [extracellular space]. Y+Lat2 Utilized Transport, encoded by SLC7A6. PMID 14770309, 14770310.
- Sodium [extracellular space] + L-Tyrosine [cytosol] + L-Leucine [extracellular space] → Sodium [cytosol] + L-Leucine [cytosol] + L-Tyrosine [extracellular space]. Y+Lat2 Utilized Transport, encoded by SLC7A6. PMID 14770309, 14770310.
- Sodium [extracellular space] + L-Leucine [cytosol] + L-Proline [extracellular space] → Sodium [cytosol] + L-Leucine [extracellular space] + L-Proline [cytosol]. Y+Lat2 Utilized Transport, encoded by SLC7A6. PMID 14770309, 14770310.
- Sodium [extracellular space] + L-Leucine [extracellular space] + L-Proline [cytosol] → Sodium [cytosol] + L-Leucine [cytosol] + L-Proline [extracellular space]. Y+Lat2 Utilized Transport, encoded by SLC7A6. PMID 14770309, 14770310.
- Sodium [extracellular space] + L-Leucine [cytosol] + L-Valine [extracellular space] → Sodium [cytosol] + L-Leucine [extracellular space] + L-Valine [cytosol]. Y+Lat2 Utilized Transport, encoded by SLC7A6. PMID 14770309, 14770310.
- Sodium [extracellular space] + L-Leucine [extracellular space] + L-Valine [cytosol] → Sodium [cytosol] + L-Leucine [cytosol] + L-Valine [extracellular space]. Y+Lat2 Utilized Transport, encoded by SLC7A6. PMID 14770309, 14770310.
- Sodium [extracellular space] + L-Threonine [extracellular space] + L-Leucine [cytosol] → Sodium [cytosol] + L-Threonine [cytosol] + L-Leucine [extracellular space]. Y+Lat2 Utilized Transport, encoded by SLC7A6. PMID 14770309, 14770310.
- Sodium [extracellular space] + L-Threonine [cytosol] + L-Leucine [extracellular space] → Sodium [cytosol] + L-Threonine [extracellular space] + L-Leucine [cytosol]. Y+Lat2 Utilized Transport, encoded by SLC7A6. PMID 14770309, 14770310.
- L-Lysine [extracellular space] + L-Leucine [cytosol] → L-Lysine [cytosol] + L-Leucine [extracellular space]. Amino Acid-Polyamine-Organocation (Apc) Tcdb:2.A.3.8.15, encoded by SLC7A9. PMID 14770309, 14770310.
- Sodium [extracellular space] + Ornithine [cytosol] + L-Leucine [extracellular space] → Sodium [cytosol] + L-Leucine [cytosol] + Ornithine [extracellular space]. Y+Lat2 Utilized Transport, encoded by SLC7A6. PMID 14770309, 14770310.
- L-Dopa [extracellular space] + L-Leucine [cytosol] → L-Dopa [cytosol] + L-Leucine [extracellular space]. Transport of 3, 4-Dihydroxy-L-Phenylalanine by Lat1 in Association with 4F2Hc, Across the Apical Surface of the Membranes, encoded by SLC7A5 and SLC3A2. PMID 19035290, 12634921, 11901210, 10958334. leucine is the only amino acid tested for efflux. Expressed in ovary, placenta, brain, spleen, testis, activated lymphocytes and some tumor cells. Functions as a antiport transport system (DOI 10.1016/j.cell.2009.01.02), requires heterodimerization with glycoprotein CD98 (Pflugers Arch-Eur J Physiol (2000) 440:503-512, DOI 10.1007/s004240000274, PMID: 10958334).
- 2 Sodium [extracellular space] + Chloride [extracellular space] + L-Leucine [extracellular space] → 2 Sodium [cytosol] + Chloride [cytosol] + L-Leucine [cytosol]. Transport of L-Leucine by Atb0 Transporter, encoded by SLC6A14. PMID 18195088. ATB0 is both sodium and chloride coupled, with reaction stoichiometry 2Na+:1cl:1amino acid. The transporter is localted in the intestine, has a broad substrate specificity (both neutral and cationic amino acids), but is not involved in the transport of aspartate, glutamate and proline (PMID:18195088).
- L-Cystine [extracellular space] + L-Leucine [cytosol] → L-Cystine [cytosol] + L-Leucine [extracellular space]. Transport of L-Cystine in Exchange of L-Leucine by B0, +At Transporter, encoded by SLC7A9 and SLC3A1. PMID 10958334, 19184091, 18195088, 11546643. sodium independant antiport transport system, exchanges di-basic amino acids into the cells and neutral amino acids out of the cell. Located on the apical surfaces of transporting epithelia. Cellular localization being small intestine, kidney (proximal tubule), lung, placenta, brain and thymus. Requires the heterodimerization with rBAT glycoprotein. (PMID: 10958334).
- L-Leucine [cytosol] + L-Kynurenine [extracellular space] ⇌ L-Kynurenine [cytosol] + L-Leucine [extracellular space]. Transport of L-Kynurenine, encoded by SLC43A1.
- L-Kynurenine [extracellular space] ⇌ L-Kynurenine [cytosol]. Transport of L-Kynurenine, encoded by SLC43A1 or SLC43A2.
- L-Phenylalanine [cytosol] + L-Kynurenine [extracellular space] ⇌ L-Kynurenine [cytosol] + L-Phenylalanine [extracellular space]. Transport of L-Kynurenine, encoded by SLC7A8.
- Sodium [extracellular space] + L-Phenylalanine [extracellular space] → Sodium [cytosol] + L-Phenylalanine [cytosol]. Transport of L-Phenylalanine  via Sodium Symport, encoded by (SLC38A2) or (SLC7A3) or (SLC6A14) or (SLC7A2) or (SLC38A1) or (SLC7A1) or (SLC38A4) or ((SLC6A19) and (CLTRN or ACE2)). PMID 10747860, 10891391, 10930503, 11325958, 11342143, 11414754, 11591158, 11891586, 12049641, 1348489, 14770310, 7534987, 8954799.
- L-Serine [extracellular space] + L-Phenylalanine [cytosol] ⇌ L-Serine [cytosol] + L-Phenylalanine [extracellular space]. Amino Acid-Polyamine-Organocation (Apc) Tcdb:2.A.3.8.1, encoded by SLC7A5. PMID 14770309, 14770310.
- L-Methionine [extracellular space] + L-Phenylalanine [cytosol] ⇌ L-Methionine [cytosol] + L-Phenylalanine [extracellular space]. Amino Acid-Polyamine-Organocation (Apc) Tcdb:2.A.3.8.1, encoded by SLC7A5. PMID 14770309, 14770310.
- L-Tryptophan [cytosol] + L-Methionine [extracellular space] ⇌ L-Methionine [cytosol] + L-Tryptophan [extracellular space]. Amino Acid-Polyamine-Organocation (Apc) Tcdb:2.A.3.8.1, encoded by SLC7A5. PMID 14770309, 14770310.
- L-Tyrosine [cytosol] + L-Methionine [extracellular space] ⇌ L-Methionine [cytosol] + L-Tyrosine [extracellular space]. Amino Acid-Polyamine-Organocation (Apc) Tcdb:2.A.3.8.1, encoded by SLC7A5. PMID 14770309, 14770310.
- L-Methionine [extracellular space] + L-Valine [cytosol] ⇌ L-Methionine [cytosol] + L-Valine [extracellular space]. Amino Acid-Polyamine-Organocation (Apc) Tcdb:2.A.3.8.1, encoded by SLC7A5. PMID 14770309, 14770310.
- L-Threonine [cytosol] + L-Methionine [extracellular space] ⇌ L-Threonine [extracellular space] + L-Methionine [cytosol]. Amino Acid-Polyamine-Organocation (Apc) Tcdb:2.A.3.8.1, encoded by SLC7A5. PMID 14770309, 14770310.
- Sodium [extracellular space] + L-Serine [extracellular space] + L-Methionine [cytosol] → Sodium [cytosol] + L-Serine [cytosol] + L-Methionine [extracellular space]. Y+Lat2 Utilized Transport, encoded by SLC7A6. PMID 14770309, 14770310.
- Sodium [extracellular space] + L-Methionine [extracellular space] → Sodium [cytosol] + L-Methionine [cytosol]. L-Methionine Transport in via Sodium Symport, encoded by SLC38A1 or SLC6A14 or SLC38A2 or SLC22A5 or (SLC6A19 and CLTRN) or (SLC6A19 and ACE2). PMID 10747860, 10891391, 10930503, 11325958.
- Sodium [extracellular space] + L-Methionine [cytosol] + L-Tryptophan [extracellular space] → Sodium [cytosol] + L-Tryptophan [cytosol] + L-Methionine [extracellular space]. Y+Lat2 Utilized Transport, encoded by SLC7A6. PMID 14770309, 14770310.
- Sodium [extracellular space] + L-Serine [cytosol] + L-Methionine [extracellular space] → Sodium [cytosol] + L-Serine [extracellular space] + L-Methionine [cytosol]. Y+Lat2 Utilized Transport, encoded by SLC7A6. PMID 14770309, 14770310.
- Sodium [extracellular space] + L-Methionine [cytosol] + L-Phenylalanine [extracellular space] → Sodium [cytosol] + L-Methionine [extracellular space] + L-Phenylalanine [cytosol]. Y+Lat2 Utilized Transport, encoded by SLC7A6. PMID 14770309, 14770310.
- Sodium [extracellular space] + L-Tryptophan [cytosol] + L-Methionine [extracellular space] → Sodium [cytosol] + L-Methionine [cytosol] + L-Tryptophan [extracellular space]. Y+Lat2 Utilized Transport, encoded by SLC7A6. PMID 14770309, 14770310.
- Sodium [extracellular space] + L-Methionine [cytosol] + L-Tyrosine [extracellular space] → Sodium [cytosol] + L-Tyrosine [cytosol] + L-Methionine [extracellular space]. Y+Lat2 Utilized Transport, encoded by SLC7A6. PMID 14770309, 14770310.
- Sodium [extracellular space] + L-Methionine [extracellular space] + L-Phenylalanine [cytosol] → Sodium [cytosol] + L-Methionine [cytosol] + L-Phenylalanine [extracellular space]. Y+Lat2 Utilized Transport, encoded by SLC7A6. PMID 14770309, 14770310.
- Sodium [extracellular space] + L-Methionine [cytosol] + L-Proline [extracellular space] → Sodium [cytosol] + L-Methionine [extracellular space] + L-Proline [cytosol]. Y+Lat2 Utilized Transport, encoded by SLC7A6. PMID 14770309, 14770310.
- Sodium [extracellular space] + L-Tyrosine [cytosol] + L-Methionine [extracellular space] → Sodium [cytosol] + L-Methionine [cytosol] + L-Tyrosine [extracellular space]. Y+Lat2 Utilized Transport, encoded by SLC7A6. PMID 14770309, 14770310.
- Sodium [extracellular space] + L-Methionine [cytosol] + L-Valine [extracellular space] → Sodium [cytosol] + L-Methionine [extracellular space] + L-Valine [cytosol]. Y+Lat2 Utilized Transport, encoded by SLC7A6. PMID 14770309, 14770310.
- Sodium [extracellular space] + L-Methionine [extracellular space] + L-Proline [cytosol] → Sodium [cytosol] + L-Methionine [cytosol] + L-Proline [extracellular space]. Y+Lat2 Utilized Transport, encoded by SLC7A6. PMID 14770309, 14770310.
- Sodium [extracellular space] + L-Threonine [extracellular space] + L-Methionine [cytosol] → Sodium [cytosol] + L-Threonine [cytosol] + L-Methionine [extracellular space]. Y+Lat2 Utilized Transport, encoded by SLC7A6. PMID 14770309, 14770310.
- Sodium [extracellular space] + L-Methionine [extracellular space] + L-Valine [cytosol] → Sodium [cytosol] + L-Methionine [cytosol] + L-Valine [extracellular space]. Y+Lat2 Utilized Transport, encoded by SLC7A6. PMID 14770309, 14770310.
- L-Methionine [cytosol] + Ornithine [extracellular space] → Ornithine [cytosol] + L-Methionine [extracellular space]. Amino Acid-Polyamine-Organocation (Apc) Tcdb:2.A.3.8.15, encoded by SLC7A9. PMID 14770309, 14770310.
- Sodium [extracellular space] + L-Threonine [cytosol] + L-Methionine [extracellular space] → Sodium [cytosol] + L-Threonine [extracellular space] + L-Methionine [cytosol]. Y+Lat2 Utilized Transport, encoded by SLC7A6. PMID 14770309, 14770310.
- Sodium [extracellular space] + L-Serine [cytosol] + L-Threonine [extracellular space] → Sodium [cytosol] + L-Serine [extracellular space] + L-Threonine [cytosol]. L-Serine/L-Threonine Na-Dependent Exchange (Thr-L In), encoded by SLC1A4 or SLC1A5. PMID 14530974. SAB  see Kanai and Hediger 2004 (2003), PMID 14530974
- Sodium [extracellular space] + L-Serine [extracellular space] → Sodium [cytosol] + L-Serine [cytosol]. L-Serine via Sodium Symport, encoded by SLC38A1 or SLC6A14 or SLC38A2 or SLC38A4 or (SLC6A19 and CLTRN) or (SLC6A19 and ACE2). PMID 10747860, 10891391, 10930503, 11325958, 11342143, 11414754.
- L-Serine [cytosol] + L-Cystine [extracellular space] → L-Serine [extracellular space] + L-Cystine [cytosol]. L-Cystine/Glycine Exchanger (Cystine In), encoded by SLC3A1 and SLC7A9. PMID 14770310. SAB  see PMID 14770310
- Sodium [extracellular space] + L-Serine [extracellular space] + L-Threonine [cytosol] → Sodium [cytosol] + L-Serine [cytosol] + L-Threonine [extracellular space]. L-Serine/L-Threonine Na-Dependent Exchange (Ser-L In), encoded by SLC1A4 or SLC1A5. PMID 14530974. SAB  see Kanai and Hediger 2004 (2003), PMID 14530974
- H+ [cytosol] + 2 Sodium [extracellular space] + L-Serine [extracellular space] ⇌ H+ [extracellular space] + 2 Sodium [cytosol] + L-Serine [cytosol]. Serine Transport (Na, H Coupled), encoded by SLC38A5. PMID 12845534. SAB based on PMID 12845534
- L-Serine [extracellular space] + L-Tryptophan [cytosol] ⇌ L-Serine [cytosol] + L-Tryptophan [extracellular space]. Amino Acid-Polyamine-Organocation (Apc) Tcdb:2.A.3.8.1, encoded by SLC7A5. PMID 14770309, 14770310.
- L-Serine [extracellular space] + L-Tyrosine [cytosol] ⇌ L-Serine [cytosol] + L-Tyrosine [extracellular space]. Amino Acid-Polyamine-Organocation (Apc) Tcdb:2.A.3.8.1, encoded by SLC7A5. PMID 14770309, 14770310.
- L-Serine [extracellular space] + L-Valine [cytosol] ⇌ L-Serine [cytosol] + L-Valine [extracellular space]. Amino Acid-Polyamine-Organocation (Apc) Tcdb:2.A.3.8.1, encoded by SLC7A5. PMID 14770309, 14770310.
- L-Serine [extracellular space] + L-Threonine [cytosol] ⇌ L-Serine [cytosol] + L-Threonine [extracellular space]. Amino Acid-Polyamine-Organocation (Apc) Tcdb:2.A.3.8.1, encoded by SLC7A5. PMID 14770309, 14770310.
- Sodium [extracellular space] + L-Serine [cytosol] + L-Tryptophan [extracellular space] → Sodium [cytosol] + L-Serine [extracellular space] + L-Tryptophan [cytosol]. Y+Lat2 Utilized Transport, encoded by SLC7A6. PMID 14770309, 14770310.
- Sodium [extracellular space] + L-Serine [extracellular space] + L-Tryptophan [cytosol] → Sodium [cytosol] + L-Serine [cytosol] + L-Tryptophan [extracellular space]. Y+Lat2 Utilized Transport, encoded by SLC7A6. PMID 14770309, 14770310.
- Sodium [extracellular space] + L-Serine [cytosol] + L-Phenylalanine [extracellular space] → Sodium [cytosol] + L-Serine [extracellular space] + L-Phenylalanine [cytosol]. Y+Lat2 Utilized Transport, encoded by SLC7A6. PMID 14770309, 14770310.
- L-Phenylalanine [cytosol] + L-Tryptophan [extracellular space] ⇌ L-Tryptophan [cytosol] + L-Phenylalanine [extracellular space]. Amino Acid-Polyamine-Organocation (Apc) Tcdb:2.A.3.8.1, encoded by SLC7A5. PMID 14770309, 14770310.
- L-Tyrosine [cytosol] + L-Phenylalanine [extracellular space] ⇌ L-Phenylalanine [cytosol] + L-Tyrosine [extracellular space]. Amino Acid-Polyamine-Organocation (Apc) Tcdb:2.A.3.8.1, encoded by SLC7A5. PMID 14770309, 14770310.
- L-Phenylalanine [extracellular space] + L-Proline [cytosol] ⇌ L-Phenylalanine [cytosol] + L-Proline [extracellular space]. Amino Acid-Polyamine-Organocation (Apc) Tcdb:2.A.3.8.1, encoded by SLC7A5. PMID 14770309, 14770310.
- L-Phenylalanine [extracellular space] + L-Valine [cytosol] ⇌ L-Phenylalanine [cytosol] + L-Valine [extracellular space]. Amino Acid-Polyamine-Organocation (Apc) Tcdb:2.A.3.8.1, encoded by SLC7A5. PMID 14770309, 14770310.
- L-Threonine [cytosol] + L-Phenylalanine [extracellular space] ⇌ L-Threonine [extracellular space] + L-Phenylalanine [cytosol]. Amino Acid-Polyamine-Organocation (Apc) Tcdb:2.A.3.8.1, encoded by SLC7A5. PMID 14770309, 14770310.
- Sodium [extracellular space] + L-Serine [extracellular space] + L-Phenylalanine [cytosol] → Sodium [cytosol] + L-Serine [cytosol] + L-Phenylalanine [extracellular space]. Y+Lat2 Utilized Transport, encoded by SLC7A6. PMID 14770309, 14770310.
- Sodium [extracellular space] + L-Tryptophan [cytosol] + L-Phenylalanine [extracellular space] → Sodium [cytosol] + L-Phenylalanine [cytosol] + L-Tryptophan [extracellular space]. Y+Lat2 Utilized Transport, encoded by SLC7A6. PMID 14770309, 14770310.
- Sodium [extracellular space] + L-Phenylalanine [cytosol] + L-Tryptophan [extracellular space] → Sodium [cytosol] + L-Tryptophan [cytosol] + L-Phenylalanine [extracellular space]. Y+Lat2 Utilized Transport, encoded by SLC7A6. PMID 14770309, 14770310.
- Sodium [extracellular space] + L-Tyrosine [cytosol] + L-Phenylalanine [extracellular space] → Sodium [cytosol] + L-Phenylalanine [cytosol] + L-Tyrosine [extracellular space]. Y+Lat2 Utilized Transport, encoded by SLC7A6. PMID 14770309, 14770310.
- Sodium [extracellular space] + L-Phenylalanine [cytosol] + L-Tyrosine [extracellular space] → Sodium [cytosol] + L-Tyrosine [cytosol] + L-Phenylalanine [extracellular space]. Y+Lat2 Utilized Transport, encoded by SLC7A6. PMID 14770309, 14770310.
- Sodium [extracellular space] + L-Phenylalanine [extracellular space] + L-Proline [cytosol] → Sodium [cytosol] + L-Phenylalanine [cytosol] + L-Proline [extracellular space]. Y+Lat2 Utilized Transport, encoded by SLC7A6. PMID 14770309, 14770310.
- Sodium [extracellular space] + L-Phenylalanine [cytosol] + L-Proline [extracellular space] → Sodium [cytosol] + L-Phenylalanine [extracellular space] + L-Proline [cytosol]. Y+Lat2 Utilized Transport, encoded by SLC7A6. PMID 14770309, 14770310.
- Sodium [extracellular space] + L-Phenylalanine [extracellular space] + L-Valine [cytosol] → Sodium [cytosol] + L-Phenylalanine [cytosol] + L-Valine [extracellular space]. Y+Lat2 Utilized Transport, encoded by SLC7A6. PMID 14770309, 14770310.
- Sodium [extracellular space] + L-Phenylalanine [cytosol] + L-Valine [extracellular space] → Sodium [cytosol] + L-Phenylalanine [extracellular space] + L-Valine [cytosol]. Y+Lat2 Utilized Transport, encoded by SLC7A6. PMID 14770309, 14770310.
- Sodium [extracellular space] + L-Threonine [cytosol] + L-Phenylalanine [extracellular space] → Sodium [cytosol] + L-Threonine [extracellular space] + L-Phenylalanine [cytosol]. Y+Lat2 Utilized Transport, encoded by SLC7A6. PMID 14770309, 14770310.
- Sodium [extracellular space] + L-Threonine [extracellular space] + L-Phenylalanine [cytosol] → Sodium [cytosol] + L-Threonine [cytosol] + L-Phenylalanine [extracellular space]. Y+Lat2 Utilized Transport, encoded by SLC7A6. PMID 14770309, 14770310.
- Sodium [extracellular space] + Ornithine [cytosol] + L-Phenylalanine [extracellular space] → Sodium [cytosol] + Ornithine [extracellular space] + L-Phenylalanine [cytosol]. Y+Lat2 Utilized Transport, encoded by SLC7A6. PMID 14770309, 14770310.
- Ornithine [extracellular space] → Ornithine [cytosol]. Ornithine Transport via Diffusion (Extracellular to Cytosol), encoded by SLC7A2 or SLC7A1 or SLC7A3. PMID 11591158, 11891586, 12049641, 1348489, 14770310, 7534987, 8954799.
- Sodium [extracellular space] + Ornithine [cytosol] + L-Serine [extracellular space] → Sodium [cytosol] + L-Serine [cytosol] + Ornithine [extracellular space]. Y+Lat2 Utilized Transport, encoded by SLC7A6. PMID 14770309, 14770310.
- L-Serine [cytosol] + Ornithine [extracellular space] → Ornithine [cytosol] + L-Serine [extracellular space]. Amino Acid-Polyamine-Organocation (Apc) Tcdb:2.A.3.8.15, encoded by SLC7A9. PMID 14770309, 14770310.
- Sodium [extracellular space] + Ornithine [cytosol] + L-Methionine [extracellular space] → Sodium [cytosol] + L-Methionine [cytosol] + Ornithine [extracellular space]. Y+Lat2 Utilized Transport, encoded by SLC7A6. PMID 14770309, 14770310.
- L-Tryptophan [cytosol] + Ornithine [extracellular space] → Ornithine [cytosol] + L-Tryptophan [extracellular space]. Amino Acid-Polyamine-Organocation (Apc) Tcdb:2.A.3.8.15, encoded by SLC7A9. PMID 14770309, 14770310.
- Sodium [extracellular space] + Ornithine [cytosol] + L-Tryptophan [extracellular space] → Sodium [cytosol] + L-Tryptophan [cytosol] + Ornithine [extracellular space]. Y+Lat2 Utilized Transport, encoded by SLC7A6. PMID 14770309, 14770310.
- Ornithine [extracellular space] + L-Phenylalanine [cytosol] → Ornithine [cytosol] + L-Phenylalanine [extracellular space]. Amino Acid-Polyamine-Organocation (Apc) Tcdb:2.A.3.8.15, encoded by SLC7A9. PMID 14770309, 14770310.
- Sodium [extracellular space] + Ornithine [cytosol] + L-Tyrosine [extracellular space] → Sodium [cytosol] + L-Tyrosine [cytosol] + Ornithine [extracellular space]. Y+Lat2 Utilized Transport, encoded by SLC7A6. PMID 14770309, 14770310.
- L-Tyrosine [cytosol] + Ornithine [extracellular space] → Ornithine [cytosol] + L-Tyrosine [extracellular space]. Amino Acid-Polyamine-Organocation (Apc) Tcdb:2.A.3.8.15, encoded by SLC7A9. PMID 14770309, 14770310.
- Sodium [extracellular space] + Ornithine [cytosol] + L-Proline [extracellular space] → Sodium [cytosol] + Ornithine [extracellular space] + L-Proline [cytosol]. Y+Lat2 Utilized Transport, encoded by SLC7A6. PMID 14770309, 14770310.
- Ornithine [extracellular space] + L-Proline [cytosol] → Ornithine [cytosol] + L-Proline [extracellular space]. Amino Acid-Polyamine-Organocation (Apc) Tcdb:2.A.3.8.15, encoded by SLC7A9. PMID 14770309, 14770310.
- Sodium [extracellular space] + Ornithine [cytosol] + L-Valine [extracellular space] → Sodium [cytosol] + Ornithine [extracellular space] + L-Valine [cytosol]. Y+Lat2 Utilized Transport, encoded by SLC7A6. PMID 14770309, 14770310.
- Ornithine [extracellular space] + L-Valine [cytosol] → Ornithine [cytosol] + L-Valine [extracellular space]. Amino Acid-Polyamine-Organocation (Apc) Tcdb:2.A.3.8.15, encoded by SLC7A9. PMID 14770309, 14770310.
- Sodium [extracellular space] + Ornithine [cytosol] + L-Threonine [extracellular space] → Sodium [cytosol] + L-Threonine [cytosol] + Ornithine [extracellular space]. Y+Lat2 Utilized Transport, encoded by SLC7A6. PMID 14770309, 14770310.
- L-Threonine [cytosol] + Ornithine [extracellular space] → Ornithine [cytosol] + L-Threonine [extracellular space]. Amino Acid-Polyamine-Organocation (Apc) Tcdb:2.A.3.8.15, encoded by SLC7A9. PMID 14770309, 14770310.
- Sodium [extracellular space] + L-Threonine [extracellular space] → Sodium [cytosol] + L-Threonine [cytosol]. L-Threonine via Sodium Symport, encoded by SLC6A14 or SLC38A1 or SLC38A2 or (SLC6A19 and CLTRN) or (SLC6A19 and ACE2). PMID 10747860, 10891391, 10930503, 11325958.
- L-Threonine [cytosol] + L-Tryptophan [extracellular space] ⇌ L-Threonine [extracellular space] + L-Tryptophan [cytosol]. Amino Acid-Polyamine-Organocation (Apc) Tcdb:2.A.3.8.1, encoded by SLC7A5. PMID 14770309, 14770310.
- L-Threonine [cytosol] + L-Tyrosine [extracellular space] ⇌ L-Threonine [extracellular space] + L-Tyrosine [cytosol]. Amino Acid-Polyamine-Organocation (Apc) Tcdb:2.A.3.8.1, encoded by SLC7A5. PMID 14770309, 14770310.
- L-Threonine [cytosol] + L-Proline [extracellular space] ⇌ L-Threonine [extracellular space] + L-Proline [cytosol]. Amino Acid-Polyamine-Organocation (Apc) Tcdb:2.A.3.8.1, encoded by SLC7A5. PMID 14770309, 14770310.
- L-Proline [cytosol] + L-Tryptophan [extracellular space] ⇌ L-Tryptophan [cytosol] + L-Proline [extracellular space]. Amino Acid-Polyamine-Organocation (Apc) Tcdb:2.A.3.8.1, encoded by SLC7A5. PMID 14770309, 14770310.
- L-Proline [cytosol] + L-Tyrosine [extracellular space] ⇌ L-Tyrosine [cytosol] + L-Proline [extracellular space]. Amino Acid-Polyamine-Organocation (Apc) Tcdb:2.A.3.8.1, encoded by SLC7A5. PMID 14770309, 14770310.
- L-Proline [extracellular space] + L-Valine [cytosol] ⇌ L-Proline [cytosol] + L-Valine [extracellular space]. Amino Acid-Polyamine-Organocation (Apc) Tcdb:2.A.3.8.1, encoded by SLC7A5. PMID 14770309, 14770310.
- Sodium [extracellular space] + L-Serine [extracellular space] + L-Proline [cytosol] → Sodium [cytosol] + L-Serine [cytosol] + L-Proline [extracellular space]. Y+Lat2 Utilized Transport, encoded by SLC7A6. PMID 14770309, 14770310.
- Sodium [extracellular space] + L-Serine [cytosol] + L-Proline [extracellular space] → Sodium [cytosol] + L-Serine [extracellular space] + L-Proline [cytosol]. Y+Lat2 Utilized Transport, encoded by SLC7A6. PMID 14770309, 14770310.
- Sodium [extracellular space] + L-Proline [cytosol] + L-Tryptophan [extracellular space] → Sodium [cytosol] + L-Tryptophan [cytosol] + L-Proline [extracellular space]. Y+Lat2 Utilized Transport, encoded by SLC7A6. PMID 14770309, 14770310.
- Sodium [extracellular space] + L-Tryptophan [cytosol] + L-Proline [extracellular space] → Sodium [cytosol] + L-Proline [cytosol] + L-Tryptophan [extracellular space]. Y+Lat2 Utilized Transport, encoded by SLC7A6. PMID 14770309, 14770310.
- Sodium [extracellular space] + L-Proline [cytosol] + L-Tyrosine [extracellular space] → Sodium [cytosol] + L-Tyrosine [cytosol] + L-Proline [extracellular space]. Y+Lat2 Utilized Transport, encoded by SLC7A6. PMID 14770309, 14770310.
- Sodium [extracellular space] + L-Tyrosine [cytosol] + L-Proline [extracellular space] → Sodium [cytosol] + L-Proline [cytosol] + L-Tyrosine [extracellular space]. Y+Lat2 Utilized Transport, encoded by SLC7A6. PMID 14770309, 14770310.
- Sodium [extracellular space] + L-Proline [cytosol] + L-Valine [extracellular space] → Sodium [cytosol] + L-Proline [extracellular space] + L-Valine [cytosol]. Y+Lat2 Utilized Transport, encoded by SLC7A6. PMID 14770309, 14770310.
- Sodium [extracellular space] + L-Proline [extracellular space] + L-Valine [cytosol] → Sodium [cytosol] + L-Proline [cytosol] + L-Valine [extracellular space]. Y+Lat2 Utilized Transport, encoded by SLC7A6. PMID 14770309, 14770310.
- Sodium [extracellular space] + L-Threonine [extracellular space] + L-Proline [cytosol] → Sodium [cytosol] + L-Threonine [cytosol] + L-Proline [extracellular space]. Y+Lat2 Utilized Transport, encoded by SLC7A6. PMID 14770309, 14770310.
- Sodium [extracellular space] + L-Threonine [cytosol] + L-Proline [extracellular space] → Sodium [cytosol] + L-Threonine [extracellular space] + L-Proline [cytosol]. Y+Lat2 Utilized Transport, encoded by SLC7A6. PMID 14770309, 14770310.
- L-Lysine [extracellular space] + L-Proline [cytosol] → L-Lysine [cytosol] + L-Proline [extracellular space]. Amino Acid-Polyamine-Organocation (Apc) Tcdb:2.A.3.8.15, encoded by SLC7A9. PMID 14770309, 14770310.
- Sodium [extracellular space] + L-Lysine [cytosol] + L-Proline [extracellular space] → Sodium [cytosol] + L-Lysine [extracellular space] + L-Proline [cytosol]. Y+Lat2 Utilized Transport, encoded by SLC7A6. PMID 14770309, 14770310.
- L-Lysine [extracellular space] + L-Phenylalanine [cytosol] → L-Lysine [cytosol] + L-Phenylalanine [extracellular space]. Amino Acid-Polyamine-Organocation (Apc) Tcdb:2.A.3.8.15, encoded by SLC7A9. PMID 14770309, 14770310.
- Sodium [extracellular space] + L-Lysine [cytosol] + L-Valine [extracellular space] → Sodium [cytosol] + L-Lysine [extracellular space] + L-Valine [cytosol]. Y+Lat2 Utilized Transport, encoded by SLC7A6. PMID 14770309, 14770310.
- L-Lysine [extracellular space] + L-Tyrosine [cytosol] → L-Lysine [cytosol] + L-Tyrosine [extracellular space]. Amino Acid-Polyamine-Organocation (Apc) Tcdb:2.A.3.8.15, encoded by SLC7A9. PMID 14770309, 14770310.
- Sodium [extracellular space] + L-Threonine [extracellular space] + L-Lysine [cytosol] → Sodium [cytosol] + L-Threonine [cytosol] + L-Lysine [extracellular space]. Y+Lat2 Utilized Transport, encoded by SLC7A6. PMID 14770309, 14770310.
- L-Lysine [extracellular space] + L-Valine [cytosol] → L-Lysine [cytosol] + L-Valine [extracellular space]. Amino Acid-Polyamine-Organocation (Apc) Tcdb:2.A.3.8.15, encoded by SLC7A9. PMID 14770309, 14770310.
- Sodium [extracellular space] + L-Valine [extracellular space] → Sodium [cytosol] + L-Valine [cytosol]. L-Valine Transport in via Sodium Symport, encoded by SLC6A14 or (SLC6A19 and CLTRN) or (SLC6A19 and ACE2). PMID 11133652, 12719981.
- L-Valine [extracellular space] ⇌ L-Valine [cytosol]. L-Valine Transport via Diffusion (Extracellular to Cytosol), encoded by SLC43A1 or SLC43A2. PMID 12930836, 14624363, 15659399.
- L-Tryptophan [extracellular space] + L-Valine [cytosol] ⇌ L-Tryptophan [cytosol] + L-Valine [extracellular space]. Amino Acid-Polyamine-Organocation (Apc) Tcdb:2.A.3.8.1, encoded by SLC7A5. PMID 14770309, 14770310.
- L-Tyrosine [cytosol] + L-Tryptophan [extracellular space] ⇌ L-Tryptophan [cytosol] + L-Tyrosine [extracellular space]. Amino Acid-Polyamine-Organocation (Apc) Tcdb:2.A.3.8.1, encoded by SLC7A5. PMID 14770309, 14770310.
- Sodium [extracellular space] + L-Tryptophan [cytosol] + L-Tyrosine [extracellular space] → Sodium [cytosol] + L-Tyrosine [cytosol] + L-Tryptophan [extracellular space]. Y+Lat2 Utilized Transport, encoded by SLC7A6. PMID 14770309, 14770310.
- Sodium [extracellular space] + L-Tryptophan [extracellular space] → Sodium [cytosol] + L-Tryptophan [cytosol]. L-Tryptophan Transport in via Sodium Symport, encoded by SLC6A14 or (SLC6A19 and CLTRN) or (SLC6A19 and ACE2). PMID 11133652, 12719981.
- Sodium [extracellular space] + L-Tryptophan [cytosol] + L-Valine [extracellular space] → Sodium [cytosol] + L-Tryptophan [extracellular space] + L-Valine [cytosol]. Y+Lat2 Utilized Transport, encoded by SLC7A6. PMID 14770309, 14770310.
- Sodium [extracellular space] + L-Tyrosine [cytosol] + L-Tryptophan [extracellular space] → Sodium [cytosol] + L-Tryptophan [cytosol] + L-Tyrosine [extracellular space]. Y+Lat2 Utilized Transport, encoded by SLC7A6. PMID 14770309, 14770310.
- Sodium [extracellular space] + L-Threonine [extracellular space] + L-Tryptophan [cytosol] → Sodium [cytosol] + L-Threonine [cytosol] + L-Tryptophan [extracellular space]. Y+Lat2 Utilized Transport, encoded by SLC7A6. PMID 14770309, 14770310.
- L-Threonine [cytosol] + L-Valine [extracellular space] ⇌ L-Threonine [extracellular space] + L-Valine [cytosol]. Amino Acid-Polyamine-Organocation (Apc) Tcdb:2.A.3.8.1, encoded by SLC7A5. PMID 14770309, 14770310.
- Sodium [extracellular space] + L-Threonine [extracellular space] + L-Tyrosine [cytosol] → Sodium [cytosol] + L-Threonine [cytosol] + L-Tyrosine [extracellular space]. Y+Lat2 Utilized Transport, encoded by SLC7A6. PMID 14770309, 14770310.
- Sodium [extracellular space] + L-Threonine [cytosol] + L-Tryptophan [extracellular space] → Sodium [cytosol] + L-Threonine [extracellular space] + L-Tryptophan [cytosol]. Y+Lat2 Utilized Transport, encoded by SLC7A6. PMID 14770309, 14770310.